Text mining of the figure suggests these Homo sapiens genes: RBBP5, TWIST1, BTRC, DDB2, PAQR3, ATG14, SCAP
Text mining of the figure suggests these Mus musculus genes: ras, Rbbp5, Twist1, Btrc, Ddb2, Paqr3, Atg14, Scap

Caption: Different regulation of PAQR3 on multiple signaling pathways.Notes: Reproduced from Zhao Z, Chen Y. Post-translational regulation of PAQR3 on PPARα, a critical transcription factor controlling fatty acid metabolism in the liver. A dissertation submitted to University of Chinese Academy of 695 Sciences (CAS) in partial fulfillment of the requirement for the degree of Doctor of Philosphy in Biochemistry and Molecular Biology by Zhao Ziling. Supervisor: Chen Yan. Shanghai Inst Biol Sci CAS. 2018;6:8–10.
Paper: Characterization of the Golgi scaffold protein PAQR3, and its role in tumor suppression and metabolic pathway compartmentalization. Lan Lei, et al. Cancer Manag Res. 2020;12:353-362. PMC6970510, F2
Pathway figure: Different regulation of PAQR3 on multiple signaling pathways.Notes: Reproduced from Zhao Z, Chen Y
